Ortholog: Asfivirus ubiquitin-conjugating enzyme E2
KEGG ortholog K26432
Symbol: I215L
EC: 2.3.2.23
